Automatic matches of the figure's words to Homo sapiens gene names (unchecked): FLT3, PGP, RAD51

Caption: Schematic representation of various published mechanisms of resistance to FMS-like tyrosine kinase 3 inhibitors. This figure shows a number of models of resistance including desensitization of drug targets by FLT3 gene amplification or protein overexpression, decreased drug binding affinity by mutation, deletion or insertion in TKD, increased drug efflux by p-gp, activation of survival and proliferative pathways (molecules) such as RAS pathway, STAT pathway, anti-apoptotic Bcl-xL, Survivin and DNA repair molecule RAD51. FLT3: FMS-like tyrosine kinase 3; TKD: Tyrosine kinase domain; STAT: Signal transducer and activator of transcription.
Paper: Resistance to FLT3 inhibitors in acute myeloid leukemia: Molecular mechanisms and resensitizing strategies. Jianbiao Zhou, et al. World J Clin Oncol. 2018 Sep 14;9(5):90-97. PMC6153124, Figure 1
Pathway figure: Various published mechanisms of resistance to FMS-like tyrosine kinase 3 inhibitors
